Searching for additional endocrine functions of the skeleton: genetic approaches and implications for therapeutics
Searching for additional endocrine functions of the skeleton: genetic approaches and implications for therapeutics. Jianwen Wei, et al. Expert Rev Endocrinol Metab. 2015;10(4):413-424. PMC5004930, Figure 4

Osteocalcin signals through Gprc6a, a GPCR, in pancreatic β-cell and testis Leydig cell to carry out its endocrine functions. In Leydig cells, osteocalcin signaling stimulates the release of cAMP to activate CRED and thereby increases the expression of a set of key enzymes of testosterone biosynthetic pathway, such as StAR, Cyp11a, Cyp17, 3β-HSD, Cyp19, and HSD-17, to facilitate testosterone synthesis and spermatogenesis. In pancreatic β-cells, osteocalcin signaling increases the expression of Insulin and Cyclin D1 to promotes insulin synthesis and proliferation.

Automatic matches of the figure's words to Homo sapiens gene names (unchecked): CYP11A1, GPRC6A, CYP17A1, STAR
